Transferred to 1.3.1.4 and 1.3.1.22
EC 1.3.1.4
Class: Oxidoreductases > Acting on the CH-CH group of donors > With NAD+ or NADP+ as acceptor

[Comment]
  Transferred entry: EC 1.3.1.4, cortisone alpha-reductase, transferred to EC 1.3.1.22, 3-oxo-5alpha-steroid 4-dehydrogenase (NADP+)

[History]
  EC 1.3.1.4 created 1965, deleted 2012
